Regulon: ArsR2 regulon
Organism: Desulfovibrio salexigens DSM 2638
Source: RegPrecise 3
Regulator type: Transcription factor
Regulation mode: repressor
Size: 4 genes in 1 operons
Method: comparative genomics reconstruction; positions are relative to the first gene's start codon
Biological process: Arsenic resistance
Regulator family: ArsR
Regulator locus tag: Desal_2202
Regulog: ArsR2 - Desulfovibrionales

Regulated operons:
- Desal_2205-trxA-Desal_2203-arsR2. Sites: ATTTGGTTAATTTGCCAAAT at -42 (score 5.7); AATTTGCCAAATATAAACAT at -34 (score 5.4). Genes: Desal_2205: redox-active disulfide protein 2; trxA (Desal_2204): Thioredoxin domain-containing protein; Desal_2203: thiol:disulfide interchange protein; arsR2 (Desal_2202): transcriptional regulator, ArsR family.
